One subsystem of iECS88_1305, a genome-scale metabolic model of Escherichia coli S88: 8 reactions and 10 genes.

1. Isocitrate lyase, EC 4.1.3.1
   Isocitrate => Glyoxylate + Succinate  (cytosol)
   Genes: aceA [ECS88_4480]
   Rhea 13248, 13245; KEGG R00479; MetaNetX MNXR100789

2. Malate synthase, EC 2.3.3.9
   Acetyl-CoA + Glyoxylate + H2O => Coenzyme A + H+ + L-Malate  (cytosol)
   Genes: aceB [ECS88_4479] or glcB [ECS88_3350]
   Rhea 18181, 18182; KEGG R00472; MetaNetX MNXR101347

3. Malic enzyme (NAD), EC 1.1.1.38, 1.1.1.39
   L-Malate + Nicotinamide adenine dinucleotide => CO2 + Nicotinamide adenine dinucleotide - reduced + Pyruvate  (cytosol)
   Genes: sfcA [ECS88_1573]
   Rhea 12655, 12654; KEGG R00214; MetaNetX MNXR101446

4. Malic enzyme (NADP), EC 1.1.1.40
   L-Malate + Nicotinamide adenine dinucleotide phosphate => CO2 + Nicotinamide adenine dinucleotide phosphate - reduced + Pyruvate  (cytosol)
   Genes: maeB [ECS88_2642]
   Rhea 18255, 18256; KEGG R00216; MetaNetX MNXR101443

5. Inorganic diphosphatase, EC 3.6.1.1
   H2O + Diphosphate => H+ + 2 Phosphate  (cytosol)
   Genes: surE [ECS88_3014] or ppa [ECS88_4816] or ppx [ECS88_2674]
   Rhea 24577, 24576; KEGG R00004; MetaNetX MNXR100808

6. Inorganic triphosphatase, EC 3.6.1.25
   H2O + Inorganic triphosphate => H+ + Phosphate + Diphosphate  (cytosol)
   Genes: ppx [ECS88_2674] or surE [ECS88_3014]
   Rhea 14158, 14160; KEGG R00138; MetaNetX MNXR103069

7. Phosphoenolpyruvate carboxylase, EC 4.1.1.31
   CO2 + H2O + Phosphoenolpyruvate => H+ + Oxaloacetate + Phosphate  (cytosol)
   Genes: ppc [ECS88_4411]
   Rhea 23073, 23072; KEGG R00345; MetaNetX MNXR103096

8. Phosphoenolpyruvate carboxykinase, EC 4.1.1.49
   ATP + Oxaloacetate => ADP + CO2 + Phosphoenolpyruvate  (cytosol)
   Genes: pck [ECS88_3790]
   Rhea 18620, 18618; KEGG R00341; MetaNetX MNXR103099

Genes: aceA, aceB, glcB, sfcA, maeB, ppc, pck, surE, ppa, ppx

Subsystem: Anaplerotic Reactions